Folate biosynthesis in Pseudomonas putida
Subsystem of Nogales2020 - Genome-scale metabolic network of Pseudomonas putida (iJN1462) (BioModels BIOMD0000001093), a genome-scale metabolic model of Pseudomonas putida. It holds 10 reactions and 8 genes.
The model assigns no subsystems; reactions are grouped by the KEGG pathway of their KEGG reaction, so a group may be only a fragment of its pathway.

1. 4-amino-4-deoxychorismate synthase, EC 2.6.1.85
   Chorismate + L-Glutamine -> 4-amino-4-deoxychorismate + L-Glutamate  (cytosol)
   Genes: pabB

2. 4-aminobenzoate synthase, EC 4.1.3.38
   4-amino-4-deoxychorismate -> 4-Aminobenzoate + H+ + Pyruvate  (cytosol)
   Genes: pabC

3. Dihydrofolate synthase, EC 6.3.2.12, 6.3.2.17
   ATP + Dihydropteroate + L-Glutamate -> ADP + 7,8-Dihydrofolate + H+ + Phosphate  (cytosol)
   Genes: folC

4. Dihydrofolate reductase, EC 1.5.1.3
   7,8-Dihydrofolate + H+ + NADPH <-> NADP+ + 5,6,7,8-Tetrahydrofolate  (cytosol)
   Genes: folA

5. 6-carboxy-5,6,7,8-tetrahydropterin synthase, EC 4.1.2.50
   2-Amino-4-hydroxy-6-(erythro-1,2,3-trihydroxypropyl)dihydropteridine triphosphate + H2O -> Acetaldehyde + 6-carboxy-5,6,7,8-tetrahydropterin + H+ + Inorganic triphosphate  (cytosol)
   Genes: queD

6. 7-deaza-7-carboxyguanine synthase, EC 4.3.99.3
   6-carboxy-5,6,7,8-tetrahydropterin + H+ -> 7-deaza-7-carboxyguanine + Ammonium  (cytosol)
   Genes: queE

7. 7-cyano-7-carbaguanine synthase, EC 6.3.4.20
   ATP + 7-deaza-7-carboxyguanine + Ammonium -> ADP + H2O + H+ + Phosphate + 7-cyano-7-carbaguanine  (cytosol)
   Genes: queC

8. 7-cyano-7-deazaguanine reductase, EC 1.7.1.13
   3 H+ + 2 NADPH + 7-cyano-7-carbaguanine -> 2 NADP+ + 7-aminomethyl-7-deazaguanine  (cytosol)
   Genes: queF

9. Dihydroneopterin triphosphate pyrophosphatase, EC 3.6.1.67
   2-Amino-4-hydroxy-6-(erythro-1,2,3-trihydroxypropyl)dihydropteridine triphosphate + H2O -> Dihydroneopterin monophosphate + H+ + Diphosphate  (cytosol)

10. Dihydroneopterin monophosphate dephosphorylase, EC 3.6.1.-
   Dihydroneopterin monophosphate + H2O -> Dihydroneopterin + Phosphate  (cytosol)

Genes: queC, queF, queE, folA, folC, pabC, pabB, queD